Variant: SOST mutation
KEGG variant 50964v1, Homo sapiens
Type: Loss of function
Gene: SOST  sclerostin

Variations:
- mutations; OmimVar: 605740

Networks:
- WNT signaling (nt06505)

Diseases:
- Sclerosteosis (H00486)
- Craniodiaphyseal dysplasia (H02609)

References:
- Vasiliadis ES et al. The Role of Sclerostin in Bone Diseases. J Clin Med 11:806 (2022) doi:10.3390/jcm11030806
- Huybrechts Y et al. WNT Signaling and Bone: Lessons From Skeletal Dysplasias and Disorders. Front Endocrinol (Lausanne) 11:165 (2020) doi:10.3389/fendo.2020.00165
